MNXR138595: Mannosyl-oligosaccharide glucosidase (asnglcnacglcnacman(man(manman)manman)manmanmanglcglc) (glc-B)

Reaction: beta-D-glucose + Asn(-b1)GlcNAc(4-b1)GlcNAc(4-b1)Man[(6-a1)Man[(6-a1)Man(2-a1)Man](3-a1)Man(2-a1)Man](3-a1)Man(2-a1)Man(2-a1)Man(3-a1)Glc(3-a1)Glc = Asn(-b1)GlcNAc(4-b1)GlcNAc(4-b1)Man[(6-a1)Man[(6-a1)Man(2-a1)Man](3-a1)Man(2-a1)Man](3-a1)Man(2-a1)Man(2-a1)Man(3-a1)Glc(3-a1)Glc(2-a1)Glc + H2O
Not balanced or not checked.
Compounds:
- beta-D-glucose (MNXM1364060; chebi:15903), C6H12O6, charge 0, SMILES OC[C@H]1O[C@@H](O)[C@H](O)[C@@H](O)[C@@H]1O
- Asn(-b1)GlcNAc(4-b1)GlcNAc(4-b1)Man[(6-a1)Man[(6-a1)Man(2-a1)Man](3-a1)Man(2-a1)Man](3-a1)Man(2-a1)Man(2-a1)Man(3-a1)Glc(3-a1)Glc (MNXM147047; biggM:asnglcnacglcnacman_man_manman_manman_manmanmanglcglc)
- Asn(-b1)GlcNAc(4-b1)GlcNAc(4-b1)Man[(6-a1)Man[(6-a1)Man(2-a1)Man](3-a1)Man(2-a1)Man](3-a1)Man(2-a1)Man(2-a1)Man(3-a1)Glc(3-a1)Glc(2-a1)Glc (MNXM147438; biggM:asnglcnacglcnacman_man_manman_manman_manmanmanglcglcglc)
- H2O (WATER; mnx:WATER), H2O, charge 0, SMILES [H]O[H]

The same reaction in each source database:
- BiGG MG1B (Mannosyl-oligosaccharide glucosidase (asnglcnacglcnacman(man(manman)manman)manmanmanglcglc) (glc-B)): D-Glucose + Asn(-b1)GlcNAc(4-b1)GlcNAc(4-b1)Man[(6-a1)Man[(6-a1)Man(2-a1)Man](3-a1)Man(2-a1)Man](3-a1)Man(2-a1)Man(2-a1)Man(3-a1)Glc(3-a1)Glc = H2O H2O + Asn(-b1)GlcNAc(4-b1)GlcNAc(4-b1)Man[(6-a1)Man[(6-a1)Man(2-a1)Man](3-a1)Man(2-a1)Man](3-a1)Man(2-a1)Man(2-a1)Man(3-a1)Glc(3-a1)Glc(2-a1)Glc
- ModelSEED rxn35302 (mannosyl-oligosaccharide glucosidase (asnglcnacglcnacman(man(manman)manman)manmanmanglcglc) (glc-B); R_MG1B): H2O + Asn(-b1)GlcNAc(4-b1)GlcNAc(4-b1)Man[(6-a1)Man[(6-a1)Man(2-a1)Man](3-a1)Man(2-a1)Man](3-a1)Man(2-a1)Man(2-a1)Man(3-a1)Glc(3-a1)Glc(2-a1)Glc = beta-D-Glucose + Asn(-b1)GlcNAc(4-b1)GlcNAc(4-b1)Man[(6-a1)Man[(6-a1)Man(2-a1)Man](3-a1)Man(2-a1)Man](3-a1)Man(2-a1)Man(2-a1)Man(3-a1)Glc(3-a1)Glc
